Common nodes of resistance to targeted therapies within the PI3K pathway
Inhibition of the PI3K/AKT/mTOR Pathway in Solid Tumors. Patricia Mucci LoRusso. J Clin Oncol. 2016 Nov 1;34(31):3803-3815. PMC6366304, F2

Common nodes of resistance to targeted therapies within the PI3K pathway. PI3K pathway alterations that confer resistance to targeted therapies across various tumor types are shown. CRC, colorectal cancer; EGFR, epidermal growth factor receptor; HER2, human epidermal growth factor receptor 2; HR, hormone receptor; INPP4B, inositol polyphosphate 4-phosphatase type II; MET, hepatocyte growth factor receptor; mTORC, mammalian target of rapamycin complex; PDK1, phosphoinositide-dependent kinase 1; PI3K, phosphoinositide 3-kinase; PIK3CA, phosphatidylinositol 3-kinase catalytic subunit alpha; PIK3CG, phosphatidylinositol 3-kinase catalytic subunit gamma; PIK3R2, phosphatidylinositol 3-kinase regulatory subunit beta; PIP2, phosphatidylinositol 4,5- bisphosphate; PIP3, phosphatidylinositol 3,4,5-trisphosphate; PTEN, phosphatase and tensin homolog; RTK, receptor tyrosine kinase.

Automatic matches of the figure's words to Homo sapiens gene names (unchecked): PIK3R2, BRAF, EGFR, PIK3CA, PDK1, PTEN, INPP4B
